nr3c2, nuclear receptor subfamily 3, group C, member 2 (Danio rerio)

Lipid-related gene in the LIPID MAPS Proteome Database (LMP012090). Gene ID 562171. UniProt A6YIH7.

Synonyms: mr; si:ch211-189l17.1
Similarity: Belongs to the nuclear hormone receptor family.
Similarity: Contains nuclear receptor DNA-binding domain.
GO function: sequence-specific DNA binding (IEA); sequence-specific DNA binding transcription factor activity (IEA); steroid hormone receptor activity (IEA); zinc ion binding (IEA)
GO process: transcription, DNA-templated (IEA)
GO component: nucleus (IEA)
Domains: Nuclear hormone receptor, ligand-binding; Nuclear hormone receptor, ligand-binding, core; Steroid hormone receptor; Zinc finger, NHR/GATA-type; Zinc finger, nuclear hormone receptor-type